A drug

Properties:
* Formula: C18H38O
* Exact mass: 270.2923
* Mol weight: 270.49

Efficacy:
* Pharmaceutic aid (emulsion adjunct)

Name of this drug: Stearyl alcohol (JP19/NF)
KEGG drug D01924

Classification:
* Drugs listed in the Japanese Pharmacopoeia > Chemicals

Comment:
* Component of Hydrophilic petrolatum
* Product (mixture): D05332<JP>

Cross-references:
* CAS: 112-92-5
* PubChem: 7848986
* ChEBI: 32154
* LigandBox: D01924
* J-GLOBAL: J10.101J
